Pathway figure: Cartoon chart of mechanism of compound 2d against EV71
Paper: Synthesis and Evolution of Berberine Derivatives as a New Class of Antiviral Agents against Enterovirus 71 through the MEK/ERK Pathway and Autophagy. Yan-Xiang Wang, et al. Molecules. 2018 Aug;23(8):2084. PMC6222558, F5
Candidate Homo sapiens genes, from OCR of the figure and alias matching: AKT3, AKT1, MAP2K2, MAPK1, MAPK3, AKT2, MAPK10, MAP2K1, MAPK9, MAPK8

Caption: The cartoon chart of mechanism of compound 2d against EV71.
